1,2-di-(9Z-octadecenoyl)-sn-glycero-3-phospho-N,N-dimethylethanolamine (cpd41469) in ModelSEED biochemistry

formula C43H82NO8P, charge 0; SMILES CCCCCCCC/C=C\CCCCCCCC(=O)OC[C@H](COP(=O)([O-])OCC[NH+](C)C)OC(=O)CCCCCCC/C=C\CCCCCCCC; InChIKey XHPZRQBHFOVLEJ-UNUIOPIBSA-N

Synonyms: (2R)-2,3-bis{[(9Z)-octadec-9-enoyl]oxy}propyl 2-(dimethylazaniumyl)ethyl phosphate; 1,2-di-(9Z-octadecenoyl)-sn-glycero-3-phospho-N,N-dimethylethanolamine zwitterion

ChEBI 85680

Formed in:
- S-Adenosyl-L-methionine + 1,2-di-(9Z-octadecenoyl)-sn-glycero-3-phospho-N-methylethanolamine <=> S-Adenosyl-homocysteine + H+ + 1,2-di-(9Z-octadecenoyl)-sn-glycero-3-phospho-N,N-dimethylethanolamine (rxn52216)
- S-Adenosyl-homocysteine + H+ + 1,2-(9Z-octadecenoyl)-sn-glycero-3-phosphocholine => S-Adenosyl-L-methionine + 1,2-di-(9Z-octadecenoyl)-sn-glycero-3-phospho-N,N-dimethylethanolamine (rxn56961)